hsa-miR-484
Mus musculus, miRTarBase

Content: experimentally tested microRNA to target interactions; genes are those of the organism named

Weak evidence from HITS-CLIP聽, PMID 24038734 (1):
- Hmox1 (heme oxygenase 1)
